IL-7 signaling pathway
Mus musculus pathway, WikiPathways WP297
This pathway was inferred from Homo sapiens pathway WP205(r21111)] with a 97% conversion rate.
Classified as: interleukin-7 signaling pathway

Interleukin-7 (IL-7) was discovered in the year 1988 as a factor that enhanced the growth of murine B-cell precursors in bone marrow culture system. It was also known as lymphopoietin 1and pre-B cell factor. IL-7 plays an important role in the development of B and T cells in mouse and T cells in humans. It is also essential for mature and naive T-cell's survival and proliferation.

Interactions:
- Il7r -- Il7r
- Il7r leads to Il2rg
- Il7r -- Jak1
- Il2rg leads to Jak3
- Jak3 leads to Irs2
- Jak3 leads to Stat5a
- Jak1 leads to Il7r
- Jak1 leads to Irs1
- Jak1 leads to Stat1
- Irs1 leads to Pik3r1
- D leads to Rb1
- D leads to Gsk3b
- Stat3 leads to Stat5a
- Shc1 leads to Grb2
- Grb2 leads to Sos1
- Grb2 leads to Cbl
- Sos1 leads to Hras1
- Hras1 leads to Raf1
- Raf1 leads to Map2k1
- Raf1 leads to Map2k2
- Map2k1 leads to Mapk3
- Map2k2 leads to Mapk1
- Cblb leads to Pik3r1
- Cblb leads to Shc1
- D leads to Ccnd2
- Irf1 leads to Stat5a
- Mcl1 leads to Bcl2l11

Genes and proteins (44): Bcl2l11, Bax, Irf1, Shc1, Stam, Ccna2, Muc1, Fyn, Lyn, Stat1, Mcl1, Stat5a, Akt1, Il2rg, Cdk4, Cblb, Hras, Ccnd2, Sos1, Jak1, Foxo1, Map2k2, Ptk2b, Map2k1, Irs2, Il7r, Cbl, Pik3r1, Raf1, Cdk2, Blk, Bad, Stat3, Mapk1, Jak3, Irs1, Mapk3, Rb1, Gsk3b, Grb2, Stat5b, Cltc, Foxo3, Stam2

Diagram labels: Accession Number: NetPath 19; Receptor; Ligand; Molecule in the pathway; Proteins in a complex interaction; Enzyme complex; Molecular association; (Protein-protein interaction); Reaction through unknown mechanisms/molecules; Autophosphorylation; Acetylation; Deacetylation; Glycosylation; Methylation; Demethylation; Palmitoylation; Phosphorylation; Dephosphorylation; Proteolytic cleavage; Sumoylation; Desumoylation; Ubiquitination; Deubiquitination; Activation; Inhibition; Recruitment; Control; Translocation; Cytoplasm; Endosome; Extracellular; Golgi apparatus; Mitochondrion; Nucleus; Plasma membrane